Organism: Homo sapiens

Complexes listed under this subunit:
[this subunit] x2 [PDB; PDB:5icv, PDB:5icw]

Subunit: NAA60